Curated chemical-gene interactions, Comparative Toxicogenomics Database
Organism: Rattus norvegicus

Effects on cell and tissue processes:
- the compound results in decreased regulation of blood pressure, in Cardiovascular System (PMID 11109518)
- the compound results in decreased regulation of heart rate, in Heart (PMID 11109518)

Compound: tetrindole (MeSH C082644)
